# MetR - Ralstonia

Organism: Ralstonia
Source: RegPrecise 3
Regulator type: Transcription factor
Genomes: Cupriavidus taiwanensis (2 genes); Ralstonia eutropha JMP134 (2 genes); Ralstonia metallidurans CH34 (2 genes); Ralstonia solanacearum GMI1000 (2 genes); Ralstonia eutropha H16 (2 genes); Ralstonia pickettii 12J (2 genes)
Most common sites: TATGAATCAATTTCATA, TATGAAATTGATTCATA, TATGAAATTCATTCATA, TATGAATGAATTTCATA, TATGAATTTCATTCACT, AGTGAATGAAATTCATA

Regulated gene orthologs, most conserved first:
- metR (Homocysteine-responsive transcriptional regulator of methionine metabolism, LysR family): 6 of 6 genomes (RALTA_B1419, Reut_B4244, Rmet_4563, RSp0677, H16_B1580, Rpic_4541)
- metE (5-methyltetrahydropteroyltriglutamate--homocysteine methyltransferase (EC 2.1.1.14)): 6 of 6 genomes (RALTA_B1420, Reut_B4245, Rmet_4564, RSp0676, H16_B1581, Rpic_4542)

Biological process: Methionine biosynthesis
Effector: Homocysteine
Regulator family: LysR
